Curated lipid reactions of one Mus musculus enzyme (SwissLipids):

1. glutathione + leukotriene A4 => leukotriene C4 (RHEA:17619)

Together, these records describe Ltc4s (Leukotriene C4 synthase, Q60860), Mus musculus.